EC 3.1.26.5: ribonuclease P (BRENDA) (part 7 of 16)
Reaction: endonucleolytic cleavage of RNA, removing 5'-extranucleotides from tRNA precursor

Activators (+):
- enzyme requires low salt levels; Bacillus subtilis [Xiao 2002]
- enzyme requires very high salt levels; Methanothermobacter thermautotrophicus [Xiao 2002]
- ribosomal protein L7Ae is a subunit of archaeal RNase P. Addition of L7Ae to this RNase P complex increases the optimal reaction temperature and kcat/Km (by approximately 360fold) for pre-tRNA cleavage to those observed with partially purified native enzyme; Methanococcus maripaludis [Cho 2010]
- the RNR motif enhances catalytic activity and substrate recognition, it enhances the affinity of RNase P for pre-tRNA involving residues R60 and R62, overview; Bacillus subtilis [Koutmou 2011]
- the pre-tRNA leaderprotein interaction decreases the observed dissociation rate of pre-tRNA from the isomerized enzyme-substrate complex; Bacillus subtilis [Hsieh 2009b]
- 2-methyl-2,4-pentanediol (enhances cleavage reaction of the M1 RNA subunit alone); Escherichia coli [Guerrier-Takada 1986]
- erythromycin; Escherichia coli [Toumpeki 2008]
- PhoPop5 protein (PhoPop5 is an archaeal homolog of human RNase P protein hPop5 involved in the activation of RNase P RNA in the hyperthermophilic archaeon Pyrococcus horikoshii. Extra-structural elements in the RNA recognition motif in PhoPop5 play a crucial role in the activation, that is, the C-terminal extension in the dimerized PhoPop5 protein through the loop between alpha1 and alpha2 is essential for the activation of the enzyme by promoting RNA annealing and RNA strand displacement); Pyrococcus horikoshii [Hazeyama 2013]
- Polyethylene glycol (enhances cleavage reaction of the M1 RNA subunit alone); Escherichia coli [Guerrier-Takada 1986]
- protein PhoPop5 (the enzyme is enzymatically active only when bound to proteins PhoPop5, PhoRpp38, PhoRpp21, PhoRpp29, and PhoRpp30); Pyrococcus horikoshii [Zwieb 2011]
- protein PhoRpp21 (the enzyme is enzymatically active only when bound to proteins PhoPop5, PhoRpp38, PhoRpp21, PhoRpp29, and PhoRpp30); Pyrococcus horikoshii [Zwieb 2011]
- protein PhoRpp29 (the enzyme is enzymatically active only when bound to proteins PhoPop5, PhoRpp38, PhoRpp21, PhoRpp29, and PhoRpp30); Pyrococcus horikoshii [Zwieb 2011]
- protein PhoRpp30 (the enzyme is enzymatically active only when bound to proteins PhoPop5, PhoRpp38, PhoRpp21, PhoRpp29, and PhoRpp30); Pyrococcus horikoshii [Zwieb 2011]
- protein PhoRpp38 (the enzyme is enzymatically active only when bound to proteins PhoPop5, PhoRpp38, PhoRpp21, PhoRpp29, and PhoRpp30); Pyrococcus horikoshii [Zwieb 2011]
- roxithromycin; Escherichia coli [Toumpeki 2008]
- spermidine (2.5 mM increases activity by 2-4fold in presence of 5 mM MgCl2); Aspergillus nidulans [Lee 1996]
- spermidine (M1 RNA subunit can catalyze the cleavage of tRNA precursor molecules in the presence of 5 mM spermine or spermidine); Escherichia coli [Guerrier-Takada 1986]
- spermine (A 2-fold increase in enzyme activity is observed when 1.25 mM spermine is included in the reaction mixture.); Saccharolobus solfataricus [Darr 1990]
- spermine (M1 RNA subunit can catalyze the cleavage of tRNA precursor molecules in the presence of 5 mM spermine or spermidine); Escherichia coli [Guerrier-Takada 1986]
- spiramycin (most potent activator); Escherichia coli [Toumpeki 2008]
- tylosin; Escherichia coli [Toumpeki 2008]

Inhibitors (-):
- Ca2+-dependent microccocal nuclease treatment abolishes RNase P activity. Precipitation of RNAs from a partially purified preparation of RNase P results in loss of activity; Escherichia coli [McClain 2010a]
- aminoglycoside-arginine conjugates and aminoglycoside poly-arginine conjugates can inhibit RNase P activity by interacting with the P protein/pre-tRNA binding site of PRNA, competing with the P protein for binding PRNA, and/or by displacing Mg2+ ions near the PRNA P15 loop leading to interference with RNase P catalysis; Bacillus subtilis [Berchanski 2008]
- disruption of tertiary structure inhibits the enzyme; Trypanosoma brucei [Salavati 2001]
- no inhibition by phosphothionate; Spinacia oleracea [Thomas 2000a]
- oligonucleotides targeting P15, but not those directed against P5.1 efficiently anneal to P RNA and inhibit activity (IC50 of about 2 nM) when incubated with preassembled Bacillus subtilis RNase P holoenzymes; Bacillus subtilis [Walczyk 2016b]
- substitution of a sulfur atom for either the Rp or Sp nonbridging phosphate oxygen or the 3'oxyanion leaving group in pre-tRNA decreases the catalytic rate constant by over 1000fold; Bacillus subtilis, Escherichia coli, Staphylococcus aureus [Kurz 2000]
- substitution of the pro-Rp nonbridging oxygen with sulfur at the scissile bond does not inhibit the enzyme; Spinacia oleracea [Xiao 2002]
- acitretin; Dictyostelium discoideum [Magoulas 2009]
- all-trans-retinoic acid; Dictyostelium discoideum [Magoulas 2009]
- aminoglycosides (inhibition by displacing functionally important Mg2+ ions); Escherichia coli [Kirsebom 1999]
- anthralin; Dictyostelium discoideum [Magoulas 2009]
- ATP (above 2 mM, progressively inhibitory); Homo sapiens [Doersen 1985]
- Ca2+ (irreversible inactivation); Methanocaldococcus jannaschii, Methanothermobacter thermautotrophicus [Andrews 2001]
- Ca2+ (suppresses enzyme activity, but supports RNA folding and substrate binding, used for binding assays); Bacillus subtilis [Christian 2002b]
- calcipotriol; Dictyostelium discoideum [Magoulas 2009]
- DNA 14-mer; Escherichia coli [Gruegelsiepe 2006]
- EDTA (inactivation); Saccharomyces cerevisiae, Bacillus subtilis [Xiao 2001, Christian 2002b]
- EDTA (inhibits hyperprocessing reaction); Escherichia coli [Ando 2002]
- EDTA (irreversible inactivation); Methanocaldococcus jannaschii, Methanothermobacter thermautotrophicus [Andrews 2001]
- Gentian violet (i.e.tris(4-(dimethylamino)phenyl)methylium chloride, inhibits the reaction via P RNA); Thermotoga maritima [Madrigal-Carrillo 2019]
- guide DNA (complete inhibition at 0.005 mM); Bacillus subtilis, Escherichia coli [Ando 2003]
- hematein (i.e. 3,4,6a,10-tetrahydroxy-6a,7-dihydroindeno[2,1-c]chromen-9(6H)-one, inhibits the RNase P holoenzyme); Thermotoga maritima [Madrigal-Carrillo 2019]
- hexa-D-arginine-neomycin conjugate; Bacillus subtilis [Berchanski 2008]
- isotretinoin (13-cis-retinoic acid); Dictyostelium discoideum [Magoulas 2009]
- juglone (i.e 5-hydroxy-1, 4-naphthoquinone); Thermotoga maritima [Madrigal-Carrillo 2019]
- K+; Haloferax volcanii [Lawrence 1987]
- K+ (above 100 mM); Aspergillus nidulans [Lee 1996]
- locked nucleic acid 14-mer; Escherichia coli [Gruegelsiepe 2006]
- mat-tRNA; Bacillus subtilis, Escherichia coli [Buck 2005]
- Mg2+ (above 100 mM); Bacillus subtilis [Gardiner 1985]
- Mg2+ (above 40 mM); Aspergillus nidulans [Lee 1996]
- Mg2+ (inhibited at concentrations greater than 7.5 mM); Saccharolobus solfataricus [Darr 1990]
- micrococcal nuclease; Dictyostelium discoideum [Stathopoulos 1995]
- mixed-sequence RNAs (only a small fraction of the mixed-sequence RNA is cleaved by RNase P); Saccharomyces cerevisiae [Marvin 2011a]
- N1,N12-bis(all-trans-retinoyl)spermine; Dictyostelium discoideum [Magoulas 2009]
- N1,N12-bisacitretinylspermine; Dictyostelium discoideum [Magoulas 2009]
- N1-(all-trans-retinoyl)spermine; Dictyostelium discoideum [Magoulas 2009]
- N1-acitretinylspermine; Dictyostelium discoideum [Magoulas 2009]
- N4,N9-bis(all-trans-retinoyl)spermine; Dictyostelium discoideum [Magoulas 2009]
- Na+; Haloferax volcanii [Lawrence 1987]
- NaCl (inhibition of the reconstituted mini-enzyme at 0.4 M NaCl); Homo sapiens [Mann 2003]
- neamine; Bacillus subtilis [Berchanski 2008]
- NeoG6 (N,N'''-[(1R,3S,4R,5R,6S)-4-[(2,6-dicarbamimidamido-2,6-dideoxy-alpha-D-glucopyranosyl)oxy]-5-[[3-O-(2,6-dicarbamimidamido-2,6-dideoxy-beta-L-idopyranosyl)-beta-D-ribofuranosyl]oxy]-6-hydroxycyclohexane-1,3-diyl]diguanidine); Escherichia coli [Kawamoto 2008]
- NeoK6 (D-streptamine, O-2,6-dideoxy-2,6-bis[[(2S)-2,6-diamino-1-oxohexyl]amino]-beta-L-idopyranosyl-(1-3)-O-beta-D-ribofuranosyl-(1-5)-O-[2,6-dideoxy-2,6-bis[[(2S)-2,6-diamino-1-oxohexyl]amino]-alpha-D-glucopyranosyl-(1-4)]-2-deoxy-N1,N3-bis[(2S)-2,6-diamino-1-oxohexyl]-); Escherichia coli [Kawamoto 2008]
- neomycin B; Bacillus subtilis [Berchanski 2008]
- neomycin B (the inhibition is of non-competitive type, increasing Mg2+ concentrations from 3 to 20 mM, at a constant neomycin concentration (0.05 mM), result in a considerable recovery of the activity (about 40%)); Homo sapiens [Vourekas 2009]
- neomycinB; Escherichia coli [Kawamoto 2008]
- NeoR5 (D-streptamine, O-2,6-bis[[(2S)-2-amino-5-[(aminoiminomethyl)amino]-1-oxopentyl]amino]-2,6-dideoxy-beta-L-idopyranosyl-(1-3)-O-beta-D-ribofuranosyl-(1-5)-O-[2,6-bis[[(2S)-2-amino-5-[(aminoiminomethyl)amino]-1-oxopentyl]amino]-2,6-dideoxy-alpha-D-glucopyranosyl-(1-4)]-N1-[(2S)-2-amino-5-[(aminoiminomethyl)amino]-1-oxopentyl]-2-deoxy-); Escherichia coli [Kawamoto 2008]
- NeoR5 (D-streptamine, O-2,6-bis[[(2S)-2-amino-5-[(aminoiminomethyl)amino]-1-oxopentyl]amino]-2,6-dideoxy-beta-L-idopyranosyl-(1-3)-O-beta-D-ribofuranosyl-(1-5)-O-[2,6-bis[[(2S)-2-amino-5-[(aminoiminomethyl)amino]-1-oxopentyl]amino]-2,6-dideoxy-alpha-D-glucopyranosyl-(1-4)]-N1-[(2S)-2-amino-5-[(aminoiminomethyl)amino]-1-oxopentyl]-2-deoxy- (NeoR5), Methanothermobacter thermautotrophicus RNase P is inhibited quite significantly and progressively up to 10 microM NeoR5); Methanothermobacter thermautotrophicus [Kawamoto 2008]
- NeoR5 (NeoR5); Pyrococcus furiosus [Kawamoto 2008]
- NH4+; Haloferax volcanii [Lawrence 1987]
- NH4+ (above 100 mM); Aspergillus nidulans [Lee 1996]
- NH4+ (inhibited at ammonium concentrations greater than 100 mM in the presence of 7.5 mM MgC12); Saccharolobus solfataricus [Darr 1990]
- nona-D-arginine-neamine conjugate; Bacillus subtilis [Berchanski 2008]
- nona-D-arginine-neomycin conjugate; Bacillus subtilis [Berchanski 2008]
- paromomycin; Bacillus subtilis [Berchanski 2008]
- peptide nucleic acid 14-mer; Escherichia coli [Gruegelsiepe 2006]
- peptide nucleic acid 14-mer (PNA); Pseudomonas aeruginosa, Thermus thermophilus [Gruegelsiepe 2006]
- phosphorothionate (inhibition of activity due to phosphothionate substitution at the pro-Rp or pro-Sp nonbridging position of the scissile bond in tRNA, activity cannot be recovered by Mn2+); Saccharomyces cerevisiae [Thomas 2000b]
- phosphorothionate (modifies nucleotides A67Rp and A67Sp, no remaining activity with Mg2+, complete rescue of activity with 5 mM Mn2+ for A67Rp, partially 65fold for A67Sp); Escherichia coli [Christian 2002a]
- poly(U) RNA (binding and structure analysis, overview); Saccharomyces cerevisiae [Marvin 2011a]
- proteinase K; Dictyostelium discoideum [Stathopoulos 1995]
- puromycin; Escherichia coli [Kirsebom 1999]
- puromycin (about 80% inhibition at 6 mM); Trypanosoma brucei [Salavati 2001]
- puromycin (in millimolar range); Homo sapiens [Rossmanith 1998]
- purpurin (i.e. 1,2,4-trihydroxyanthraquinone, inhibits the RNase P holoenzyme competitively); Thermotoga maritima [Madrigal-Carrillo 2019]
- retinoic acid; Dictyostelium discoideum [Magoulas 2009]
- retinol; Dictyostelium discoideum [Magoulas 2009]
- RNA (5S RNA or a mixture of 16S and 23S rRNA); Escherichia coli [Stark 1978]
- RNA 14-mer; Escherichia coli, Pseudomonas aeruginosa, Thermus thermophilus [Gruegelsiepe 2006]
- Ro 13-6298; Dictyostelium discoideum [Magoulas 2009]
- Ro 13-7410; Dictyostelium discoideum [Magoulas 2009]
- Ro 15-0778; Dictyostelium discoideum [Magoulas 2009]
- Ro 15-1570; Dictyostelium discoideum [Magoulas 2009]
- SO42-; Bacillus subtilis [Gardiner 1985]
- tRNA; Homo sapiens, Escherichia coli [Pace 1990, Stark 1978, Koski 1976]
- tRNA (bulk tRNA); Gallus gallus [Bowman 1980]
- tRNA (mature tRNA is a competitive inhibitor of pre-tRNA cleavage); Bacillus subtilis [Pace 1990]
- unstructured, single-stranded RNA (inhibits RNase P in a size-dependent manner, binding and structure analysis, overview); Saccharomyces cerevisiae [Marvin 2011a]
- Zn2+ (results in misscleavage of te substrate at 1-5 mM); Homo sapiens [Mann 2003]

Ki:
- 0.0005 mM for N1,N12-bis(all-trans-retinoyl)spermine (at 37°C, in 50 mM Tris/HCl pH 7.6, 10 mM NH4Cl, 5 mM MgCl2, and 5 mM dithiothreitol); Dictyostelium discoideum [Magoulas 2009]
- 0.00095 mM for N1,N12-bisacitretinylspermine (at 37°C, in 50 mM Tris/HCl pH 7.6, 10 mM NH4Cl, 5 mM MgCl2, and 5 mM dithiothreitol); Dictyostelium discoideum [Magoulas 2009]
- 0.0011 mM for N4,N9-bis(all-trans-retinoyl)spermine (at 37°C, in 50 mM Tris/HCl pH 7.6, 10 mM NH4Cl, 5 mM MgCl2, and 5 mM dithiothreitol); Dictyostelium discoideum [Magoulas 2009]
- 0.0024 mM for N1-(all-trans-retinoyl)spermine (at 37°C, in 50 mM Tris/HCl pH 7.6, 10 mM NH4Cl, 5 mM MgCl2, and 5 mM dithiothreitol); Dictyostelium discoideum [Magoulas 2009]
- 0.00245 mM for N1-acitretinylspermine (at 37°C, in 50 mM Tris/HCl pH 7.6, 10 mM NH4Cl, 5 mM MgCl2, and 5 mM dithiothreitol); Dictyostelium discoideum [Magoulas 2009]
- 0.008 mM for acitretin (at 37°C, in 50 mM Tris/HCl pH 7.6, 10 mM NH4Cl, 5 mM MgCl2, and 5 mM dithiothreitol); Dictyostelium discoideum [Magoulas 2009]
- 0.015 mM for all-trans-retinoic acid (at 37°C, in 50 mM Tris/HCl pH 7.6, 10 mM NH4Cl, 5 mM MgCl2, and 5 mM dithiothreitol); Dictyostelium discoideum [Magoulas 2009]
- 0.02 mM for isotretinoin (at 37°C, in 50 mM Tris/HCl pH 7.6, 10 mM NH4Cl, 5 mM MgCl2, and 5 mM dithiothreitol); Dictyostelium discoideum [Magoulas 2009]
- 0.037 mM for neomycin B (in 50 mM Tris /HCl pH 7.5, 100 mM NH4Cl, 5 mM MgCl2, 2.5 mM EGTA and 0.5 U Rnasin); Homo sapiens [Vourekas 2009]
- 0.045 mM for Ro 13-7410 (at 37°C, in 50 mM Tris/HCl pH 7.6, 10 mM NH4Cl, 5 mM MgCl2, and 5 mM dithiothreitol); Dictyostelium discoideum [Magoulas 2009]
- 1.475 mM for retinol (at 37°C, in 50 mM Tris/HCl pH 7.6, 10 mM NH4Cl, 5 mM MgCl2, and 5 mM dithiothreitol); Dictyostelium discoideum [Magoulas 2009]
- 12.5 mM for peptide nucleic acid 14-mer; Escherichia coli [Gruegelsiepe 2006]
- 2-5 mM for DNA 14-mer; Escherichia coli [Gruegelsiepe 2006]
- 2.2 mM for RNA 14-mer; Escherichia coli [Gruegelsiepe 2006]
- 2.8 mM for Ro 15-0778 (at 37°C, in 50 mM Tris/HCl pH 7.6, 10 mM NH4Cl, 5 mM MgCl2, and 5 mM dithiothreitol); Dictyostelium discoideum [Magoulas 2009]
- 3.6 mM for Ro 15-1570 (at 37°C, in 50 mM Tris/HCl pH 7.6, 10 mM NH4Cl, 5 mM MgCl2, and 5 mM dithiothreitol); Dictyostelium discoideum [Magoulas 2009]
- 3.9 mM for locked nucleic acid 14-mer; Escherichia coli [Gruegelsiepe 2006]
- 4.35 mM for Ro 13-6298 (at 37°C, in 50 mM Tris/HCl pH 7.6, 10 mM NH4Cl, 5 mM MgCl2, and 5 mM dithiothreitol); Dictyostelium discoideum [Magoulas 2009]

IC50:
- 0.0005 mM for NeoR5; Escherichia coli [Kawamoto 2008]
- 0.003 mM for NeoK6; Escherichia coli [Kawamoto 2008]
- 0.0045 mM for hematein (37°C, pH not specified in the publication); Thermotoga maritima [Madrigal-Carrillo 2019]
- 0.006 mM for NeoG6; Escherichia coli [Kawamoto 2008]
- 0.0073 mM for Gentian violet (37°C, pH not specified in the publication); Thermotoga maritima [Madrigal-Carrillo 2019]
- 0.0128 mM for juglone (37°C, pH not specified in the publication); Thermotoga maritima [Madrigal-Carrillo 2019]
- 0.074 mM for neomycin B (in 50 mM Tris /HCl pH 7.5, 100 mM NH4Cl, 5 mM MgCl2, 2.5 mM EGTA and 0.5 U Rnasin); Homo sapiens [Vourekas 2009]
- 0.0962 mM for purpurin (37°C, pH not specified in the publication); Thermotoga maritima [Madrigal-Carrillo 2019]
- 0.4 mM for neomycinB; Escherichia coli [Kawamoto 2008]

KM:
- KM-values for pre-tRNATyr, mutant enzymes; Saccharomyces cerevisiae [Xiao 2005]
- Michaelis-Menten single-turnover reaction kinetics of wild-type and mutant enzymes, overview; Thermotoga maritima [Reiter 2012]
- Michaelis-Menten steady-state reaction kinetics of two tRNA precursors showing fast substrate cleavage relative to dissociation, and competitive substrate kinetics of the enzyme, overview. Reactions containing two or more ptRNAs follow simple competitive alternative substrate kinetics in which the relative rates of processing are determined by ptRNA concentration and their V/K. Rates of ptRNA processing by RNase P are tuned for uniform specificity and consequently optimal coupling to precursor biosynthesis. Multiple turnover reactions and competitive multiple turnover reactions, detailed overview; Escherichia coli [Yandek 2013]
- both pre-steady state and steady state kinetics; Bacteria [Xiao 2001]
- dissociation of the tRNA product from the catalytic RNA usually limits the rate of the RNA-alone reaction under multiple-turnover conditions, single-turnover conditions allow to analyze steps preceding product release; Bacillus subtilis, Aquifex aeolicus [Goessringer 2012]
- dissociation of the tRNA product from the catalytic RNA usually limits the rate of the RNA-alone reaction under multiple-turnover conditions, single-turnover conditions allow to analyze steps preceding product release, pseudo-first-order rate constants of cleavage are calculated by nonlinear regression analysis; Escherichia coli [Goessringer 2012]
- kinetics; Saccharomyces cerevisiae, Bacillus subtilis, Escherichia coli, Arabidopsis thaliana [Xiao 2002, Christian 2002b, Hansen 2001, Zahler 2003, Howard 2013]
- kinetics and kinetic mechanism of reaction and enzyme stablization with metal ions, overview; Bacillus subtilis [Hsieh 2010]
- kinetics of deletion mutants; Pyrococcus horikoshii [Hara 2011]
- kinetics of wild-type and mutant enzymes, affinity of PRNA for P protein, and of RNase P for pre-tRNAAsp substrate, overview. Apparent pKa and pH-independent single-turnover rate constants for wild-type enzyme and mutants R60A and R62A in Mg(II); Bacillus subtilis [Koutmou 2011]
- kinetics, the rate constant for the scissile bond cleavage is pH-dependent; Bacillus subtilis [Xiao 2002]
- pre-steady state kinetics, nuclear enzyme form; Saccharomyces cerevisiae [Xiao 2001]
- the RNR motif enhances the affinity of RNase P for pre-tRNA; Bacillus subtilis [Koutmou 2011]
- 0.00000009 mM for pre-tRNATyr (wild-type enzyme, pH not specified in the publication, 65°C); Pyrococcus horikoshii [Hara 2011]
- 0.000009 mM for pre-tRNATyr; Saccharomyces cerevisiae [Xiao 2002]
- 0.00001 mM for tRNATyr; Escherichia coli [Stark 1978]
- 0.000012 mM for tRNAPhe (G+1) precursor (37°C, substrate substituted with phosphothionate from GMPaS); Spinacia oleracea [Thomas 2000a]
- 0.000016 mM for pre-tRNA; Spinacia oleracea [Xiao 2002]
- 0.000016 mM for tRNAPhe (G+1) precursor (37°C); Spinacia oleracea [Thomas 2000a]
- 0.00002 mM for tRNA precursor (derived from the sup S1 and sup3-e tRNASer genes of Schizosaccharomyces pombe); Schizosaccharomyces pombe [Drainas 1989]
- 0.0000345 mM for tRNA precursor (pH 8.0, 65°C, in presence of 800 mM ammonium acetate and 5 mM MgCl2); Methanocaldococcus jannaschii [Andrews 2001]
- 0.00004 mM for pre-tRNAAsp; Aspergillus nidulans [Lee 1996]
- 0.000044 mM for pre-tRNATyr (37°C, pH 7.5, in the presence of L7Ae); Methanococcus maripaludis [Cho 2010]
- 0.000055 mM for tRNA precursor (nuclear enzyme form); Saccharomyces cerevisiae [Xiao 2001]
- 0.00006 mM for pre-tRNA-Tyr (pre-tRNA-Tyr without the 3'-UUUUU trailer, at 25°C, pH 8.0, in 10 mM HEPES buffer with 10 mM MgCl2 and 100 mM KCl); Saccharomyces cerevisiae [Hsieh 2009a]
- 0.000063 mM for human pre-tRNATyr (pH 7.6, 37°C); Escherichia coli [Ando 2002]
- 0.0000684 mM for tRNA precursor (pH 8.0, 50°C, in presence of 50 mM ammonium acetate and 30 mM MgCl2); Methanothermobacter thermautotrophicus [Andrews 2001]
- 0.000072 mM for human pre-tRNATyr (pH 8.0, 37°C, 20 mM Mg2+); Bacillus subtilis [Ando 2003]
- 0.0001 mM for pre-tRNA-Tyr (pre-tRNA-Tyr with the 3'-UUUUU trailer, at 25°C, pH 8.0, in 10 mM HEPES buffer with 10 mM MgCl2 and 100 mM KCl); Saccharomyces cerevisiae [Hsieh 2009a]
- 0.00011 mM for pre-tRNAAsp (catalyzed by RNase P RNA); Bacillus subtilis [Puttaraju 1995]
- 0.00018 mM for ptRNATyr (from Escherichia coli, enzyme subunit RNase P RNA + Pop5 + RNase P protein 30 + RNase P protein 21 + RNase P protein 29); Pyrococcus furiosus [Tsai 2006]
- 0.0002 mM for tRNATyr; Escherichia coli [Altman 1989a]
- 0.00022 mM for pre-tRNAAsp (catalyzed by circular RNase P RNA); Bacillus subtilis [Puttaraju 1995]
- 0.000223 mM for tRNATyr precursor (pH 7, 50°C); Thermotoga maritima [Paul 2001b]
- 0.000223 mM for tRNATyr precursor (pH 7.5, 50°C, enzyme RNA subunit); Thermotoga maritima [Paul 2001a]
- 0.00024 mM for pre-tRNA supS1 tRNASer; Dictyostelium discoideum [Stathopoulos 1995]
- 0.000244 mM for SupS1 precursor (in 50 mM Tris /HCl pH 7.5, 100 mM NH4Cl, 5 mM MgCl2, 2.5 mM EGTA and 0.5 U Rnasin); Homo sapiens [Vourekas 2009]
- 0.00025 mM for human pre-tRNATyr (pH 8.0, 37°C, 40 mM Mg2+); Bacillus subtilis [Ando 2003]
- 0.00025 mM for tRNA (pH 7.5, 77°C); Saccharolobus solfataricus [Darr 1990]
- 0.00035 mM for pre-tRNA-Asp (25°C, pH 7.8); Arabidopsis thaliana [Howard 2015]
- 0.00043 mM for human pre-tRNATyr (pH 8.0, 37°C, 20 mM Mg2+); Escherichia coli [Ando 2003]
- 0.00054 mM for human pre-tRNATyr (pH 8.0, 37°C, 40 mM Mg2+); Escherichia coli [Ando 2003]
- 0.00063 mM for pre-tRNA-Cys (25°C, pH 7.8); Arabidopsis thaliana [Howard 2015]
- 0.0013 mM for pMini3pbUG (37°C, pH not specified in the publication); Thermotoga maritima [Madrigal-Carrillo 2019]
- 0.0017 mM for pre-tRNATyr (from E. coli, RNase P RNA); Prochlorothrix hollandica [Fingerhut 1998]
- 0.0026 mM for pre-tRNATyr (37°C, pH 7.5, in the absence of L7Ae); Methanococcus maripaludis [Cho 2010]
- 0.00653 mM for ptRNATyr (enzyme subunit RNase P RNA + RNase P protein 21 + RNase P protein 29); Pyrococcus furiosus [Tsai 2006]
- 0.0116 mM for ptRNATyr (from Escherichia coli, emzyme subunit RNase P RNA + Pop5 + RNase P protein 30); Pyrococcus furiosus [Tsai 2006]
- 0.0305 mM for ptRNATyr (from Escherichia coli, enzyme substrate Rnase P RNA); Pyrococcus furiosus [Tsai 2006]
- 32 mM for pre-tRNAAsp; Methanocaldococcus jannaschii [Andrews 1999]

References:
[Altman 1989a] Altman, S. Ribonuclease P: an enzyme with a catalytic RNA subunit (1989), Adv. Enzymol. Relat. Areas Mol. Biol., 62, 1-36.
[Pace 1990] Pace, N.R.; Smith, D. Ribonuclease P: function and variation (1990), J. Biol. Chem., 265, 3587-3590.
[Guerrier-Takada 1986] Guerrier-Takada, C.; Haydock, K.; Allen, L.; Altman, S. Metal ion requirements and other aspects of the reaction catalyzed by M1 RNA, the RNA subunit of ribonuclease P from Escherichia coli (1986), Biochemistry, 25, 1509-1515.
[Gardiner 1985] Gardiner, K.J.; Marsh, T.L.; Pace, N.R. Ion dependence of the Bacillus subtilis RNase P reaction (1985), J. Biol. Chem., 260, 5415-5419.
[Stark 1978] Stark, B.C.; Kole, R.; Bowman, E.J.; Altman, S. Ribonuclease P: an enzyme with an essential RNA component (1978), Proc. Natl. Acad. Sci. USA, 75, 3717-3721.
[Koski 1976] Koski, R.A.; Bothwell, A.L.M.; Altman, S. Identification of a ribonuclease P-like activity from human KB cells (1976), Cell, 9, 101-116.
[Kirsebom 1999] Kirsebom, L. Inhibition and other aspects of RNase P cleavage (1999), Nucleic Acids Symp. Ser., 41, 17-20.
[Drainas 1989] Drainas, D.; Zimmerly, S.; Willis, I.; Soell, D. Substrate structural requirements of Schizosaccharomyces pombe RNase P (1989), FEBS Lett., 251, 84-88.
[Doersen 1985] Doersen, C.J.; Guerrier-Takada, C.; Altman, S.; Attardi, G. Characterization of an RNase P activity from HeLa cell mitochondria. Comparison with the cytosol RNase P activity (1985), J. Biol. Chem., 260, 5942-5949.
[Bowman 1980] Bowman, E.J.; Altman, S. Identification of ribonuclease P activity from chick embryos (1980), Biochim. Biophys. Acta, 613, 439-447.
[Lawrence 1987] Lawrence, N.; Wesolowski, D.; Gold, H.; Bartkiewicz, M.; Guerrier-Takada, C.; McClain, W.H.; Altman, S. Characteristics of ribonuclease P from various organisms (1987), Cold Spring Harbor Symp. Quant. Biol., 52, 233-238.
[Puttaraju 1995] Puttaraju, M.; Beebe, J.A.; Niranjanakumari, S.; Been, M.D.; Fierke, C.A. Generation and characterization of circular Bacillus subtilis RNase P RNA; activation by RNase P protein (1995), Nucleic Acids Symp. Ser., 33, 92-94.
[Lee 1996] Lee, Y.C.; Lee, B.J.; Hwang, D.S.; Kang, H.S. Purification and characterization of mitochondrial ribonuclease P from Aspergillus nidulans (1996), Eur. J. Biochem., 235, 289-296.
[Stathopoulos 1995] Stathopoulos, C.; Kalpaxis, D.L.; Drainas, D. Partial purification and characterization of RNase P from Dictyostelium discoideum (1995), Eur. J. Biochem., 228, 976-980.
[Andrews 1999] Andrews, A.J.; Brown, J.W. The partial purification of Methanococcus jannaschii RNase P holoenzyme (1999), Nucleic Acids Symp. Ser., 41, 60-62.
[Rossmanith 1998] Rossmanith, W.; Karwan, R.M. Characterization of human mitochondrial RNase P: novel aspects in tRNA processing (1998), Biochem. Biophys. Res. Commun., 247, 234-241.
[Fingerhut 1998] Fingerhut, C.; Schoen, A. Sequence and functional characterization of RNase P RNA from the chl alb containing cyanobacterium Prochlorothrix hollandica (1998), FEBS Lett., 428, 161-164.
[Xiao 2002] Xiao, S.; Scott, F.; Fierke, C.A.; Engelke, D.R. Eukaryotic ribonuclease P: a plurality of ribonucleoprotein enzymes (2002), Annu. Rev. Biochem., 71, 165-189.
[Andrews 2001] Andrews, A.J.; Hall, T.A.; Brown, J.W. Characterization of RNase P holoenzymes from Methanococcus jannaschii and Methanothermobacter thermoautotrophicus (2001), Biol. Chem., 382, 1171-1177.
[Ando 2002] Ando, T.; Tanaka, T.; Hori, Y.; Kikuchi, Y. Kinetics of hyperprocessing reaction of human tyrosine tRNA by ribonuclease P ribozyme from Escherichia coli (2002), Biosci. Biotechnol. Biochem., 66, 1967-1971.
[Ando 2003] Ando, T.; Tanaka, T.; Kikuchi, Y. Comparative analyses of hairpin substrate recognition by Escherichia coli and Bacillus subtilis ribonuclease P ribozymes (2003), Biosci. Biotechnol. Biochem., 67, 1825-1827.
[Kurz 2000] Kurz, J.C.; Fierke, C.A. Ribonuclease P: a ribonucleoprotein enzyme (2000), Curr. Opin. Chem. Biol., 4, 553-558.
[Christian 2002a] Christian, E.L.; Kaye, N.M.; Harris, M.E. Evidence for a polynuclear metal ion binding site in the catalytic domain of ribonuclease P RNA (2002), EMBO J., 21, 2253-2262.
[Xiao 2001] Xiao, S.; Houser-Scott, F.; Engelke, D.R. Eukaryotic ribonuclease P: increased complexity to cope with the nuclear pre-tRNA pathway (2001), J. Cell. Physiol., 187, 11-20.
[Christian 2002b] Christian, E.L.; Zahler, N.H.; Kaye, N.M.; Harris, M.E. Analysis of substrate recognition by the ribonucleoprotein endonuclease RNase P (2002), Methods, 28, 307-322.
[Salavati 2001] Salavati, R.; Panigrahi, A.K.; Stuart, K.D. Mitochondrial ribonuclease P activity of Trypanosoma brucei (2001), Mol. Biochem. Parasitol., 115, 109-117.
[Mann 2003] Mann, H.; Ben-asouli, Y.; Schein, A.; Moussa, S.; Jarrous, N. Eukaryotic RNase P: role of RNA and protein subunits of a primordial catalytic ribonucleoprotein in RNA-based catalysis (2003), Mol. Cell, 12, 925-935.
[Hansen 2001] Hansen, A.; Pfeiffer, T.; Zuleeg, T.; Limmer, S.; Ciesiolka, J.; Feltens, R.; Hartmann, R.K. Exploring the minimal substrate requirements for trans-cleavage by RNase P holoenzymes from Escherichia coli and Bacillus subtilis (2001), Mol. Microbiol., 41, 131-143.
[Paul 2001a] Paul, R.; Lazarev, D.; Altman, S. Characterization of RNase P from Thermotoga maritima (2001), Nucleic Acids Res., 29, 880-885.
[Thomas 2000a] Thomas, B.C.; Li, X.; Gegenheimer, P. Chloroplast ribonuclease P does not utilize the ribozyme-type pre-tRNA cleavage mechanism (2000), RNA, 6, 545-553.
[Thomas 2000b] Thomas, B.C.; Chamberlain, J.; Engelke, D.R.; Gegenheimer, P. Evidence for an RNA-based catalytic mechanism in eukaryotic nuclear ribonuclease P (2000), RNA, 6, 554-562.
[Zahler 2003] Zahler, N.H.; Christian, E.L.; Harris, M.E. Recognition of the 5' leader of pre-tRNA substrates by the active site of ribonuclease P (2003), RNA, 9, 734-745.
[Buck 2005] Buck, A.H.; Dalby, A.B.; Poole, A.W.; Kazantsev, A.V.; Pace, N.R. Protein activation of a ribozyme: the role of bacterial RNase P protein (2005), EMBO J., 24, 3360-3368.
[Xiao 2005] Xiao, S.; Day-Storms, J.J.; Srisawat, C.; Fierke, C.A.; Engelke, D.R. Characterization of conserved sequence elements in eukaryotic RNase P RNA reveals roles in holoenzyme assembly and tRNA processing (2005), RNA, 11, 885-896.
[Toumpeki 2008] Toumpeki, C.; Vourekas, A.; Kalavrizioti, D.; Stamatopoulou, V.; Drainas, D. Activation of Bacterial Ribonuclease P by Macrolides (2008), Biochemistry, 47, 4112 - 4118.
[Darr 1990] Darr, S.C.; Pace, B.; Pace, N.R. Characterization of ribonuclease P from the archaebacterium Sulfolobus solfataricus. (1990), J. Biol. Chem., 265, 12927-12932.
[Gruegelsiepe 2006] Gruegelsiepe, H.; Brandt, O.; Hartmann, R.K. Antisense inhibition of RNase P: mechanistic aspects and application to live bacteria (2006), J. Biol. Chem., 281, 30613-30620.
[Kawamoto 2008] Kawamoto, S.A.; Sudhahar, C.G.; Hatfield, C.L.; Sun, J.; Behrman, E.J.; Gopalan, V. Studies on the mechanism of inhibition of bacterial ribonuclease P by aminoglycoside derivatives (2008), Nucleic Acids Res., 36, 697-704.
[Tsai 2006] Tsai, H.Y.; Pulukkunat, D.K.; Woznick, W.K.; Gopalan, V. Functional reconstitution and characterization of Pyrococcus furiosus RNase P (2006), Proc. Natl. Acad. Sci. USA, 103, 16147-16152.
[Berchanski 2008] Berchanski, A.; Lapidot, A. Bacterial RNase P RNA is a drug target for aminoglycoside-arginine conjugates (2008), Bioconjug. Chem., 19, 1896-1906.
[Magoulas 2009] Magoulas, G.; Papaioannou, D.; Papadimou, E.; Drainas, D. Preparation of spermine conjugates with acidic retinoids with potent ribonuclease P inhibitory activity (2009), Eur. J. Med. Chem., 44, 2689-2695.
[Vourekas 2009] Vourekas, A.; Vryzaki, E.; Toumpeki, C.; Stamatopoulou, V.; Monastirli, A.; Tsambaos, D.; Drainas, D. Partial purification and characterization of RNase P from human peripheral lymphocytes (2009), Exp. Dermatol., 18, 130-133.
[Hsieh 2009a] Hsieh, J.; Walker, S.C.; Fierke, C.A.; Engelke, D.R. Pre-tRNA turnover catalyzed by the yeast nuclear RNase P holoenzyme is limited by product release (2009), RNA, 15, 224-234.
[McClain 2010a] McClain, W.H.; Lai, L.B.; Gopalan, V. Trials, travails and triumphs: an account of RNA catalysis in RNase P (2010), J. Mol. Biol., 397, 627-646.
[Hsieh 2009b] Hsieh, J.; Fierke, C.A. Conformational change in the Bacillus subtilis RNase P holoenzyme-pre-tRNA complex enhances substrate affinity and limits cleavage rate (2009), RNA, 15, 1565-1577.
[Hara 2011] Hara, T.; Terada, A.; Yamaguchi, H.; Nakashima, T.; Kakuta, Y.; Kimura, M. The contribution of peripheral stem-loops to the catalytic activity of archaeal RNase P RNA from Pyrococcus horikoshii OT3 (2011), Biosci. Biotechnol. Biochem., 75, 816-819.
[Hsieh 2010] Hsieh, J.; Koutmou, K.S.; Rueda, D.; Koutmos, M.; Walter, N.G.; Fierke, C.A. A divalent cation stabilizes the active conformation of the B. subtilis RNase P x pre-tRNA complex: a role for an inner-sphere metal ion in RNase P (2010), J. Mol. Biol., 400, 38-51.
[Koutmou 2011] Koutmou, K.S.; Day-Storms, J.J.; Fierke, C.A. The RNR motif of B. subtilis RNase P protein interacts with both PRNA and pre-tRNA to stabilize an active conformer (2011), RNA, 17, 1225-1235.
[Marvin 2011a] Marvin, M.C.; Walker, S.C.; Fierke, C.A.; Engelke, D.R. Binding and cleavage of unstructured RNA by nuclear RNase P (2011), RNA, 17, 1429-1440.
[Hazeyama 2013] Hazeyama, K.; Ishihara, M.; Ueda, T.; Nishimoto, E.; Nakashima, T.; Kakuta, Y.; Kimura, M. Extra-structural elements in the RNA recognition motif in archaeal Pop5 play a crucial role in the activation of RNase P RNA from Pyrococcus horikoshii OT3 (2013), Biochem. Biophys. Res. Commun., 440, 594-598.
[Cho 2010] Cho, I.M.; Lai, L.B.; Susanti, D.; Mukhopadhyay, B.; Gopalan, V. Ribosomal protein L7Ae is a subunit of archaeal RNase P (2010), Proc. Natl. Acad. Sci. USA, 107, 14573-14578.
[Yandek 2013] Yandek, L.E.; Lin, H.C.; Harris, M.E. Alternative substrate kinetics of Escherichia coli ribonuclease P: determination of relative rate constants by internal competition (2013), J. Biol. Chem., 288, 8342-8354.
[Goessringer 2012] Goessringer, M.; Helmecke, D.; Hartmann, R.K. Characterization of RNase P RNA activity (2012), Methods Mol. Biol., 848, 61-72.
[Reiter 2012] Reiter, N.J.; Osterman, A.K.; Mondragon, A. The bacterial ribonuclease P holoenzyme requires specific, conserved residues for efficient catalysis and substrate positioning (2012), Nucleic Acids Res., 40, 10384-10393.
[Howard 2013] Howard, M.J.; Liu, X.; Lim, W.H.; Klemm, B.P.; Fierke, C.A.; Koutmos, M.; Engelke, D.R. RNase P enzymes: divergent scaffolds for a conserved biological reaction (2013), RNA Biol., 10, 909-914.
[Zwieb 2011] Zwieb, C.; Nakao, Y.; Nakashima, T.; Takagi, H.; Goda, S.; Andersen, E.; Kakuta, Y.; Kimura, M. Structural modeling of RNase P RNA of the hyperthermophilic archaeon Pyrococcus horikoshii OT3 (2011), Biochem. Biophys. Res. Commun., 414, 517-522 .
[Paul 2001b] Paul, R.; Lazarevand, D.; Altman, S. Characterization of RNase P from Thermotoga maritima (2001), Nucleic Acids Res., 29, 880-885 .
[Howard 2015] Howard, M.J.; Klemm, B.P.; Fierke, C.A. Mechanistic Studies Reveal Similar Catalytic Strategies for Phosphodiester Bond Hydrolysis by Protein-only and RNA-dependent Ribonuclease P (2015), J. Biol. Chem., 290, 13454-13464 .
[Walczyk 2016b] Walczyk, D.; Willkomm, D.K.; Hartmann, R.K. Bacterial type B RNase P functional characterization of the L5.1-L15.1 tertiary contact and antisense inhibition (2016), RNA, 22, 1699-1709 .
[Madrigal-Carrillo 2019] Madrigal-Carrillo, E.A.; Diaz-Tufinio, C.A.; Santamaria-Suarez, H.A.; Arciniega, M.; Torres-Larios, A. A screening platform to monitor RNA processing and protein-RNA interactions in ribonuclease P uncovers a small molecule inhibitor (2019), Nucleic Acids Res., 47, 6425-6438.